Hepatoprotective and Hepatotoxic Roles of Sex and Sex-Related Hormones
The Hepatoprotective and Hepatotoxic Roles of Sex and Sex-Related Hormones. Linlin Xu, et al. Front Immunol. 2022;13:939631. PMC9289199, F2

Illustration of the involving mechanisms of sex-related hormones (gonadotrophin-releasing hormone, luteinizing hormone, follicle-stimulating hormone, and prolactin) in liver physiology and pathology. GnRH increases the secretion of FSH through the PKA/CREB pathway, accelerates the differentiation of adipocytes in adipose tissue, which finally lead to hepatic fat accumulation. In amenorrhoea females with cirrhosis, abnormal GnRH secretion leads to low LH and FSH levels. FSH interacts with FSHR to reduce the level of LDLR, weaken the endocytosis of LDL-C, and lead to the increase of circulating LDL-C. After HRT treatment, FSH is inhibited and LDL-C content is improved. FSH activates Gi2 by binding to liver FSHRα/β-Arrestin-2/Akt pathway, which subsequently inhibits the binding between FoxO1 and SREBP-2, drives HMGCR transcription and de novo cholesterol biosynthesis, resulting in increased cholesterol accumulation. Liver transplantation can improve the hormone disorder related to chronic liver disease by restoring the circulating physiological levels of estradiol, FSH, LH, prolactin, testosterone, GH and IGF-1. Inhibition of prolactin by D2R activation leads to reduction of visceral adipose tissue. Prolactin improves hepatic steatosis through PRLR down regulation of FAT/CD36. Prolactin levels are significantly increased in patients with liver cirrhosis. Akt, protein kinase B; AMPK, adenosine monophosphate-activated protein kinase; CREB, cAMP response element binding protein; ESLD, End-stage liver disease; FAT, fatty acid translocase; FoxO1, forkhead box protein O1; FSH, follicle-stimulating hormone; FSHR, FSH receptor; GH, growth hormone; GnRH, gonadotrophin-releasing hormone; HMGCR, 3-hydroxy-3-methylglutaryl coenzyme A reductase; HRT, hormone-replacement therapy; IGF, insulin growth factor; LDL, low-density lipoprotein; LDL-C, low-density-lipoprotein cholesterol; LDLR, LDL receptor; LH, luteinizing hormone; LT, liver transplantation; PKA, protein kinase A; PRLR, prolactin receptor (Created with Biorender.com with a publication license).

Text mining of the figure suggests these Homo sapiens genes: PRLR, IGF1, CRTC2, FSHR, LDLR, HMGCR
Text mining of the figure suggests these Mus musculus genes: Prlr, Gh, Crtc2, Fshr, Ldlr, Hmgcr
